ANKLE2: pathway-derived functional interactions
Reactome functional interaction network. Organism: Homo sapiens.

ANKLE2 acts on [catalysis] BANF1.
ANKLE2 is acted on by [catalysis] SIRT2.
ANKLE2 is functionally linked, without direction, to [same complex, shared input] PPP2CA, PPP2R1A, PPP2R2A, VRK1.